ATP-driven transport in Thermotoga maritima MSB8
Subsystem of Published model T_Maritima, a genome-scale metabolic model of Thermotoga maritima MSB8. It holds 2 reactions and 8 genes.
The model file names no subsystems; reactions are grouped by the subsystem or pathway that their identifiers have in BiGG, VMH, KEGG or MetaCyc, so a group may be only a fragment of its pathway.

reaction | equation | compartment | EC | gene rule | PMID
raffinose transport via ABC system (import) | ATP [cytoplasm] + H2O [cytoplasm] + Raffinose [extracellular] → ADP [cytoplasm] + H+ [cytoplasm] + Phosphate [cytoplasm] + Raffinose [cytoplasm] | several | - | TM_1204 and TM_1203 and TM_1202 | -
L-threonine transport via ABC system | ATP [cytoplasm] + H2O [cytoplasm] + L-Threonine [extracellular] → ADP [cytoplasm] + H+ [cytoplasm] + Phosphate [cytoplasm] + L-Threonine [cytoplasm] | several | - | TM_1139 and TM_1138 and TM_1136 and TM_1135 and TM_1137 | -

Genes: TM_1204, TM_1203, TM_1202, TM_1139, TM_1138, TM_1136, TM_1135, TM_1137